# Gold preparations
KEGG drug group DG01912

[Class]
  Anti-inflammatory
  DG01985  Disease modifying anti-rheumatic drug (DMARD)

[Members]
  D00992  Gold sodium thiomalate (USP); Sodium aurothiomalate (JP19)
  D08521  Sodium aurothiosulfate (INN)
  D00237  Auranofin (JP19/USAN/INN)  <US>
  D00991  Aurothioglucose (USP)
  D07478  Aurotioprol
